Matrix polysaccharide synthesis

Organism: Bacillus subtilis 168
Source: SubtiWiki functional category

Parent categories: Lifestyles > Exponential and early post-exponential lifestyles > Biofilm formation

Genes and their functions:
- epsA (BSU_34370): biofilm formation
   localization: cell membrane (according to UniProt)
- epsB (BSU_34360): biofilm formation
   product: protein tyrosine kinase
   reaction: phosphorylation of epsE, to stimulate epsE activity and biofilm formation [PMID 25085422]; ATP + L-tyrosyl-[protein] => ADP + H+ + O-phospho-L-tyrosyl-[protein] (according to UniProt)
   modification: autophosphorylated on Tyr-225 and Tyr-227 [PMID 25085422]
- epsC (BSU_34350): Biofilm formation, biosynthesis of UDP-N,N’-diacetylbacillosamine (with epsN and epsM)
   product: UDP-N-acetylglucosamine 4,6-dehydratase
   reaction: UDP-N-acetylglucosamine (UDP-GlcNAc) => UDP-2,6-dideoxy-2-acetamido 4-keto glucose (UDP-4-keto) [PMID 30222950]
   cofactors: NAD+ [PMID 30222950]
   localization: cell membrane (according to Swiss-Prot)
- epsD (BSU_34340): biofilm formation
   product: UDP-GlcNAc-dependent N-acetyl glucosamine transferase
   reaction: undecaprenyl-PP-diNAcBac + N-acetyl-glucosamine => undecaprenyl-PP-diNAcBac-NAc-glucosamine + UDP [PMID 37650625]
- epsE (BSU_34330): biofilm formation
   product: glycosyltransferase, inhibitor of motility
   reaction: arrests flagellar rotation in a manner similar to that of a clutch, by disengaging motor force-generating elements in cells embedded in the biofilm matrix, separates the cytoplasmic fliG motor from the motA-motB stator [PMID 18566286]; biosynthesis of extracellular polysaccharides [PMID 21170308]
   modification: phosphorylated by epsB on a Tyr residue [PMID 25085422]
   localization: cell membrane, forms spots at flagellar basal bodies [PMID 18566286]
- epsF (BSU_34320): biofilm formation
- epsG (BSU_34310): biofilm formation
   localization: cell membrane (according to UniProt)
- epsH (BSU_34300): synthesis of extracellular poly-N-acetylglucosamine
   product: undecaprenyl (UnDP) priming UDP-N-acetyl-glucosamine transferase
   reaction: production of UnDP-3-O-acyl N- acetylglucosamine [PMID 26078454]
- epsI (BSU_34290): synthesis of extracellular poly-N-acetylglucosamine
   product: glycosyltransferase
- epsJ (BSU_34280): synthesis of extracellular poly-N-acetylglucosamine
   product: UDP-N-acetyl-glucosamine transferase
- epsK (BSU_34265): export of extracellular poly-N-acetylglucosamine
   product: poly-N-acetylglucosamine exporter
   localization: cell membrane (according to UniProt)
- epsL (BSU_34250): biofilm formation
   product: phosphoglycosyl transferase
   reaction: UDP-N,N’-diacetylbacillosamine + undecaprenyl-phosphate (UndP) => undecaprenyl-PP-diNAcBac [PMID 37650625]
   localization: cell membrane (according to UniProt)
- epsM (BSU_34240): Biofilm formation, biosynthesis of UDP-N,N’-diacetylbacillosamine (with epsC and epsN)
   product: UDP-2,4,6-trideoxy-2-acetamido-4-amino glucose acetyltransferase
   reaction: UDP-2,4,6-trideoxy-2-acetamido-4-amino glucose + acetyl-CoA => UDP-2,4,6-trideoxy-2,4-diacetamido glucose (UDP-N,N'-diacetylbacillosamine) + CoA [PMID 30314705]
   cofactors: coenzyme A [PMID 30314705]
- epsN (BSU_34230): Biofilm formation, biosynthesis of UDP-N,N’-diacetylbacillosamine (with epsC and epsM)
   product: UDP-2,6-dideoxy 2-acetamido 4-keto glucose aminotransferase
   reaction: UDP-2,6-dideoxy 2-acetamido 4-keto glucose + glutamate => UDP-2,6-dideoxy 2-acetamido 4-amino glucose + 2-oxoglutarate [PMID 29982582]
   cofactors: pyridoxal phosphate [PMID 29982582]
- epsO (BSU_34220): biofilm formation
- galE (BSU_38860): galactose utilization
   product: UDP glucose 4-epimerase
   EC: 5.1.3.2
   reaction: UDP-α-D-galactose => UDP-α-D-glucose (according to UniProt)
